MNXR199681: NAD-dependent lipoamidase

Reaction: a [lipoyl-carrier protein]-L-lysine (MNXM146358) + 2''-O-lipoyl-ADP-D-ribose (MNXM1559668) + nicotinamide (MNXM216) = a [lipoyl-carrier protein]-N6-[(R)-lipoyl]-L-lysine (MNXM741252) + NAD(+) (MNXM8) + H2O (WATER)
Mass and charge balanced.
EC numbers: 2.3.1.313 (NAD-dependent lipoamidase)

The same reaction in each source database:
- MetaCyc RXN-22964: a [lipoyl-carrier protein]-N6-[(R)-lipoyl]-L-lysine + NAD+ + H2O => a [lipoyl-carrier protein]-L-lysine + 2''-O-lipoyl-ADP-D-ribose + nicotinamide
